(Palmitoyl)adenylate
KEGG compound C22135

Properties:
  Formula: C26H44N5O8P
  Exact mass: 585.2928
  Mol weight: 585.63

Reactions:
  ATP + Hexadecanoic acid <=> Diphosphate + (Palmitoyl)adenylate (R12396, EC 6.2.1.57)
  (Palmitoyl)adenylate + Peptidyl-carrier protein <=> AMP + Palmitoyl-[(hydroxy)phthioceranic acid synthase] (R12397, EC 6.2.1.57)

Cross-references:
  PubChem: 405226326
  PDB-CCD: 1TF[PDBj]
